Increase, Cell Proliferation leads to Increase, Site of Contact Nasal Tumors
Key event relationship 895, AOP-Wiki
Upstream event: Increase, Cell Proliferation
Downstream event: Increase, Site of Contact Nasal Tumors

Part of:
- Intracellular Acidification Induced Olfactory Epithelial Injury Leading to Site of Contact Nasal Tumors (AOP 136)